A robust intracellular metabolite extraction protocol for human neutrophil metabolic profiling
A robust intracellular metabolite extraction protocol for human neutrophil metabolic profiling. Susama Chokesuwattanaskul, et al. PLoS One. 2018;13(12):e0209270. PMC6301625, F6

Metabolites shown in blue decreased following PMA stimulation and metabolites shown in red increased; gradient red/blue shading represents an increase following 5 min and then a decrease by 15 min with PMA activation, and vice versa. Metabolites shown in white were not detected but are key components of the pathway.

Text mining of the figure suggests these Homo sapiens genes: MFAP1, WDTC1, CYBB
